Charcot-Marie-Tooth disease (CMT) pathways related to oxidative stress
Oxidative Stress, a Crossroad between Rare Diseases and Neurodegeneration. Carmen Espinós, et al. Antioxidants (Basel). 2020 Apr;9(4):313. PMC7222183, F3

Charcot-Marie-Tooth disease (CMT) pathways related to oxidative stress. CMT is clinically divided into three main types, the demyelinating form, characterized by a decrease in the nervous conduction velocity; axonal CMT, where there is a loss in the number of axons and an intermediate clinical form with some decrease in the velocity of conduction and a decrease in the number of axons. At least 80 different genes are affected in the disease. Some of them produce oxidative stress or mitochondrial impairment. MFN2 and GDAP1 are the best known. HSPB8 has been related to the Nrf2 pathway. ER: Endoplasmic reticulum, GDAP1: ganglioside induced differentiation associated protein 1, GSH: glutathione, HSPB8: Small Heat shock protein 8, MFN2: mitofusin 2, Nrf2: Nuclear factor erythroid 2-related factor 2, ROS: reactive oxygen species.

Text mining of the figure suggests these Homo sapiens genes: MFN2, GDAP1, HSPB8
